2 reactions in ModelSEED biochemistry, ordered through shared intermediates.

1. H2O + 2 NAD + UDP-glucose <=> 2 NADH + 3 H+ + UDPglucuronate
  UDP-glucose:NAD+ 6-oxidoreductase, rxn00211; EC 1.1.1.22; dG'0 -2.5 +/- 0.7 kcal/mol (eQuilibrator)
2. H2O + 2 NAD + UDP-GLUCOSE <=> 2 NADH + 3 H+ + UDPglucuronate
  UDPG dehydrogenase, rxn27418; EC 1.1.1.22; dG'0 -3.2 +/- 0.7 kcal/mol (eQuilibrator)

These steps belong to the MetaCyc pathway UDP-α-D-glucuronate biosynthesis (from UDP-glucose).
Classes: Ascorbate Biosynthesis; UDP-sugar Biosynthesis; Interconversions; Cell Wall Biosynthesis; Sugar Nucleotide Biosynthesis; Activation/Inactivation/Interconversion; Sugar Biosynthesis; Cell Structure Biosynthesis; Vitamin Biosynthesis; Carbohydrate Biosynthesis; Cofactor, Prosthetic Group, Electron Carrier, and Vitamin Biosynthesis
Contained in: UDP-α-D-xylose biosynthesis; teichuronic acid biosynthesis (B. subtilis 168); L-ascorbate biosynthesis V; superpathway of UDP-glucose-derived O-antigen building blocks biosynthesis; UDP-sugars interconversion; colanic acid building blocks biosynthesis